# Androsta-4,9(11)-diene-3,17-dione
KEGG compound C15194
Also called: 9(11)-Dehydroandrostenedione

[Properties]
Formula: C19H24O2
Exact mass: 284.1776
Mol weight: 284.39

[Cross-references]
PubChem: 17396191
ChEBI: 79710
J-GLOBAL: J36.718D
